MNXR162620: reaction in the MetaNetX namespace

Reaction: Alpha,beta-dihydroxyethyl-TPP (MNXM1092871) + alpha-D-ribofuranose 5-phosphate (MNXM1363910) = thiamine diphosphate (MNXM256) + D-sedoheptulose 7-phosphate (MNXM733314)
Not balanced or not checked.

The same reaction in each source database:
- BiGG S7PTDG: Alpha-D-Ribose 5-phosphate + Alpha,beta-dihydroxyethyl-TPP = 3 H+ + Sedoheptulose 7-phosphate + Thiamine diphosphate
